Compound: Aflatrem
KEGG compound C20555

[Properties]
Formula: C32H39NO4
Exact mass: 501.2879
Mol weight: 501.65

[Reactions]
Paspalinine + Dimethylallyl diphosphate <=> Aflatrem + Diphosphate (R10365, EC 2.5.1.-)

[Pathways]
Indole diterpene alkaloid biosynthesis (map00403)
Biosynthesis of secondary metabolites (map01110)

[Classification]
Natural toxins > Fungal toxins > Mycotoxins > Indole diterpene alkaloids
Secondary metabolites in pathway maps [br08011.html] > Biosynthetic pathways and modules of secondary metabolites

[Cross-references]
CAS: 70553-75-2
PubChem: 172232294
